Text mining of the figure suggests these Homo sapiens genes: GRIN1, GRIN2A, GRIN2B, GRIN2C, GRIN2D, GRIN3A, GRIN3B, NOS1, AGER, MOK, EPHB2, MAPK1, MAPK3, CREB1, CREB3, CREB5, CREB3L1, CREB3L2, CREB3L3, CREB3L4, CREM, ATF1, ATF2, SLC7A11, SLC1A2

Caption: Schematic representation summarizing the effects of exposure to hydrocodone overdose on the mGluR5-nNOS-ERK pathway and GLT-1, xCT, and RAGE expression in the NAc. Exposure to hydrocodone overdose may increase synaptic glutamate release, resulting in an increase in extracellular glutamate concentrations. Under a hyper-glutamatergic state, mGluR5 and NMDAR are overstimulated, thereby increasing intracellular calcium and subsequently upregulating nNOS activity. Activation of nNOS activity can lead to inhibition of the downstream ERK signaling pathway. Additionally, exposure to hydrocodone overdose is associated with an increase in the inflammatory response, such as upregulation of RAGE. Ceftriaxone treatment attenuates hydrocodone-induced mGluR5-nNOS-ERK pathway activation, glutamatergic system dysregulation, and RAGE upregulation. (Blue arrows indicate the downstream pathways; Red arrows indicate upregulation or downregulation of all target proteins or markers)
Paper: Effects of Hydrocodone Overdose and Ceftriaxone on Astrocytic Glutamate Transporters and Glutamate Receptors, and Associated Signaling in Nucleus Accumbens as well as Locomotor Activity in C57/BL Mice. Woonyen Wong, et al. Brain Sci. 2024 Apr;14(4). PMC11048659, F6
Pathway figure: Schematic representation summarizing the effects of exposure to hydrocodone overdose on the mGluR5-nNOS-ERK pathway and GLT-1, xCT, and RAGE expression in the NAc
